Organism: Mus musculus
Source: MitoCarta3.0 (Rath et al. 2021, PMID:33174596)

Members (2):
- Mettl8 (methyltransferase 8, methylcytidine): (matrix)
- Ppa2 (pyrophosphatase (inorganic) 2): (matrix)

Further genes annotated to more specific terms (74):
- Alkbh1 (alkB homolog 1, histone H2A dioxygenase)
- Angel2 (angel homolog 2)
- Cdk5rap1 (CDK5 regulatory subunit associated protein 1)
- Ddx28 (DEAD box helicase 28)
- Dhx30 (DExH-box helicase 30)
- Dus2 (dihydrouridine synthase 2)
- Elac2 (elaC ribonuclease Z 2)
- Endog (endonuclease G)
- Eral1 (Era like 12S mitochondrial rRNA chaperone 1)
- Fastk (Fas-activated serine/threonine kinase)
- Fastkd1 (FAST kinase domains 1)
- Fastkd2 (FAST kinase domains 2)
- Fastkd3 (FAST kinase domains 3)
- Fastkd5 (FAST kinase domains 5)
- Grsf1 (G-rich RNA sequence binding factor 1)
- Gtpbp3 (GTP binding protein 3)
- Hsd17b10 (hydroxysteroid (17-beta) dehydrogenase 10)
- Lactb2 (lactamase, beta 2)
- Lrpprc (leucine-rich PPR-motif containing)
- Mettl15 (methyltransferase like 15)
- Mettl17 (methyltransferase like 17)
- Mettl5 (methyltransferase 5, N6-adenosine)
- Mrm1 (mitochondrial rRNA methyltransferase 1)
- Mrm2 (mitochondrial rRNA methyltransferase 2)
- Mrm3 (mitochondrial rRNA methyltransferase 3)
- Mrpl12 (mitochondrial ribosomal protein L12)
- Mrpl47 (mitochondrial ribosomal protein L47)
- Mrps7 (mitchondrial ribosomal protein S7)
- Mrps9 (mitochondrial ribosomal protein S9)
- Mterf1a (mitochondrial transcription termination factor 1a)
- Mterf1b (mitochondrial transcription termination factor 1b)
- Mto1 (mitochondrial tRNA translation optimization 1)
- Mtpap (mitochondrial poly(A) polymerase)
- Mtres1 (mitochondrial transcription rescue factor 1)
- Myg1 (melanocyte proliferating gene 1)
- Ngrn (neugrin, neurite outgrowth associated)
- Noa1 (nitric oxide associated 1)
- Nsun2 (NOL1/NOP2/Sun domain family member 2)
- Nsun3 (NOL1/NOP2/Sun domain family member 3)
- Nsun4 (NOL1/NOP2/Sun domain family, member 4)
- Osgepl1 (O-sialoglycoprotein endopeptidase-like 1)
- Pde12 (phosphodiesterase 12)
- Pnpt1 (polyribonucleotide nucleotidyltransferase 1)
- Polrmt (polymerase (RNA) mitochondrial (DNA directed))
- Prorp (protein only RNase P catalytic subunit)
- Ptcd1 (pentatricopeptide repeat domain 1)
- Ptcd2 (pentatricopeptide repeat domain 2)
- Pus1 (pseudouridine synthase 1)
- Qtrt1 (queuine tRNA-ribosyltransferase catalytic subunit 1)
- Rcc1l (reculator of chromosome condensation 1 like)
- Rexo2 (RNA exonuclease 2)
- Rmnd1 (required for meiotic nuclear division 1 homolog)
- Rnaseh1 (ribonuclease H1)
- Rpusd3 (RNA pseudouridylate synthase domain containing 3)
- Rpusd4 (RNA pseudouridylate synthase domain containing 4)
- Slirp (SRA stem-loop interacting RNA binding protein)
- Supv3l1 (suppressor of var1, 3-like 1 (S. cerevisiae))
- Tbrg4 (transforming growth factor beta regulated gene 4)
- Tefm (transcription elongation factor, mitochondrial)
- Tfam (transcription factor A, mitochondrial)
- Tfb1m (transcription factor B1, mitochondrial)
- Tfb2m (transcription factor B2, mitochondrial)
- Thg1l (tRNA-histidine guanylyltransferase 1-like (S. cerevisiae))
- Top1mt (DNA topoisomerase 1, mitochondrial)
- Trit1 (tRNA isopentenyltransferase 1)
- Trmt1 (tRNA methyltransferase 1)
- Trmt10c (tRNA methyltransferase 10C, mitochondrial RNase P subunit)
- Trmt2b (TRM2 tRNA methyltransferase 2B)
- Trmt5 (TRM5 tRNA methyltransferase 5)
- Trmu (tRNA 5-methylaminomethyl-2-thiouridylate methyltransferase)
- Trnt1 (tRNA nucleotidyl transferase, CCA-adding, 1)
- Trub2 (TruB pseudouridine (psi) synthase family member 2)
- Ybey (ybeY metallopeptidase)
- Yrdc (yrdC domain containing (E.coli))

Mitochondrial pathway: mtRNA metabolism
Parent terms: is a Mitochondrial central dogma
Child terms with annotated genes: Transcription (9); mtRNA stability and decay (17); mtRNA granules (28); mt-tRNA modifications (21); mt-rRNA modifications (17); Polycistronic mtRNA processing (13); mt-mRNA modifications (4)
